calcitriol
Type: small molecule
Organism: Homo sapiens
Identifier: CHEBI:17823

Curated causal relations that act on it:
CYP27B1 (25-hydroxyvitamin D-1 alpha hydroxylase, mitochondrial) up-regulates the quantity of calcitriol (small molecule) by chemical modification.
  Evidence (PMID 12050193; Homo sapiens, kidney): The rate-limiting, hormonally regulated step in the biological activation of vitamin D is its 1alpha-hydroxylation to 1,25-dihydroxyvitamin D [1,25-(OH)(2)D] in the kidney, catalyzed by the mitochondrial cytochrome P450 enzyme, P450c1alpha.

calcidiol (small molecule) up-regulates the quantity of calcitriol (small molecule) as its precursor.
  Evidence (PMID 12050193; Homo sapiens, kidney): The rate-limiting, hormonally regulated step in the biological activation of vitamin D is its 1alpha-hydroxylation to 1,25-dihydroxyvitamin D [1,25-(OH)(2)D] in the kidney, catalyzed by the mitochondrial cytochrome P450 enzyme, P450c1alpha.

CYP24A1 (1,25-dihydroxyvitamin D(3) 24-hydroxylase, mitochondrial) down-regulates the quantity of calcitriol (small molecule) by chemical modification.
  Evidence (PMID 30080183): Homozygous mutations in the vitamin D 24-hydroxylase CYP24A1, the major enzyme responsible for inactivation of 25-hydroxyvitamin D and 1,25-dihydroxyvitamin D, lead to idiopathic infantile hypercalcemia (IIH).